Organism: Mus musculus

Receptors in cell-cell communication lists:
- E9Q0U5: listed by OmniPath ligrecextra; PMID 21454693

Ligand: Igfl
Protein name: Insulin growth factor-like family member